PEBP4-regulating PI3K/AKT signaling pathway in LPS-induced ALI
PEBP4 deficiency aggravates LPS-induced acute lung injury and alveolar fluid clearance impairment via modulating PI3K/AKT signaling pathway. Qiao-qing Shi, et al. Cell Mol Life Sci. 2024 Dec;81(1). PMC10933182, F6

Schematic of PEBP4-regulating PI3K/AKT signaling pathway in LPS-induced ALI. PEBP4 KO exacerbated the inhibition of the PI3K/AKT signaling pathway, and then reduce AFC, and promote inflammation and pulmonary edema to aggravate ALI induced by LPS. PI3K activator (740YP) and AKT activator (SC79) partially rectified these effects

Text mining of the figure suggests these Homo sapiens genes: IRF6, PEBP4, PIK3CA, PIK3CB, PIK3CD, PIK3CG, PIK3R3, PIK3R4, PIK3R5, PIK3R6, PIK3R1, PIK3R2, AKT1, AKT2, AKT3, IL1A, IL1B, TNF, IL6, PTGS2, MPO, SCNN1A, ATP1A1, ATP1A2, ATP1A3, ATP1A4, ATP1B1, ATP1B2, ATP1B3, ATP1B4
